MNXR207295: reaction in the MetaNetX namespace

Reaction: hydrogencarbonate [side 1] + 5-trans-PGA2 [side 2] + glutathione [side 1] = hydrogencarbonate [side 2] + 5-trans-PGA2 [side 1] + glutathione [side 2]
Mass and charge balanced. Transport between compartments.
Compounds:
- hydrogencarbonate (MNXM1094693; chebi:17544), CHO3, charge -1, SMILES [H]OC(=O)[O-]
- 5-trans-PGA2 (MNXM38302; chebi:184988), C20H30O4, charge 0, SMILES CCCCC[C@H](O)/C=C/[C@H]1C=CC(=O)[C@@H]1C/C=C/CCCC(=O)O
- glutathione (MNXM490899; chebi:57925), C10H16N3O6S, charge -1, SMILES [NH3+][C@@H](CCC(=O)N[C@@H](CS)C(=O)NCC(=O)[O-])C(=O)[O-]

The same reaction in each source database:
- VMH r2320: Bicarbonate [cytosol] + Reduced glutathione [cytosol] + prostaglandin-a2 [extracellular] => Bicarbonate [extracellular] + Reduced glutathione [extracellular] + prostaglandin-a2 [cytosol]
